EC 3.4.21.37: leukocyte elastase (BRENDA) (part 7 of 12)
Reaction: Hydrolysis of proteins, including elastin. Preferential cleavage Val-/- > Ala-/-
Ki in Homo sapiens: 0.0000064 mM for L-Prolinamide, N-(4-methoxybenzoyl)-L-valyl-N-[(1S)-4-(benzoylamino)-3,3-difluoro-1-(1-methylethyl)-2-oxobutyl]- [Veale 1997]; 0.0000067 mM for (S)-1-[(S)-2-(4-methoxybenzamido)-3-methylbutyryl]-N-[(S)-2-methyl-1-(trifluoroacetyl)propyl]pyrrolidine-2-carboxamide [Veale 1997]; 0.000015 mM for L-Prolinamide, N-(4-methoxybenzoyl)-L-valyl-N-[(1S)-4-amino-3,3-difluoro-1-(1-methylethyl)-2-oxobutyl]- [Veale 1997]; 0.000058 mM for L-Prolinamide, N-(4-methoxybenzoyl)-L-valyl-N-[(1R)-3,3-difluoro-1-(1-methylethyl)-2,4-dioxo-4-[(2-pyridinylmethyl)amino]butyl]- [Veale 1997]; 0.00013 mM for L-Prolinamide, N-[(phenylmethoxy)carbonyl]-L-valyl-N-[(1S)-4-amino-3,3-difluoro-1-(1-methylethyl)-2-oxobutyl]- [Veale 1997]; Ki-values for variants of human pancreatic secretory trypsin inhibitor optimized with respect to the affinity and specificity for human leukocyte elastase relative to trypsin, and in particular chymotrypsin [Wei 1988]; 0.0000022 mM for synthetic trihexacontapeptide corresponding to the sequence 8-70 of eglin c [Okada 1990]; 0.000127 mM for 2-(thiophen-2-ylcarbonylthio)-N-(2-oxo-2,3,4,5-tetrahydrothiophen-3-yl)propionamide (pH 7.4, 37°C, pre-steady-state analysis) [Baici 1990b]; 0.00138 mM for 2-(thiophen-2-ylcarbonylthio)-N-(2-oxo-2,3,4,5-tetrahydrothiophen-3-yl)propionamide (pH 7.4, 37°C, graphic analysis) [Baici 1990b]; 0.00000017 mM for elafin (pH 8.0, 25°C) [Ying 1993]; 0.0000002 mM for elafin (pH 9.0, 25°C) [Ying 1993]; 0.0000067 mM for elafin (pH 5.4, 25°C) [Ying 1993]; 0.00000027 mM for Pro44-eglin c [Heinz 1989]; 0.0015 mM for 2-chloro-4-(1-hydroxyoctadecyl)benzoic acid (pH 8.0, 30°C) [Nakao 1987]; 0.00003-0.00015 mM for heparin (low molecular weight and semi-synthetic heparin samples, inhibition kinetics) [Sissi 2006]; 0.00000003 mM for trappin-2 (neutrophil elastase) [Zani 2004]; 0.00000008 mM for elafin (neutrophil elastase) [Zani 2004]; 0.0000006 mM for 4-(4-bromophenylsulfonylcarbamoyl)benzoyl-L-valyl-L-proline 1 (RS)-(1-trifluoroacetyl-2-methylpropyl)amide [Sommerhoff 1991]; 0.000007 mM for 7-(4-chlorophenylsulfonyl-L-glutamyl)amino-5-methyl-2-iso-propylamino-4H-3,1-benzoxazin-4-one (pH 7.5, 37°C) [Uejima 1993]; 0.000016 mM for 7-(4-chlorophenylsulfonyl-L-lysyl)amino-5-methyl-2-iso-propylamino-4H-3,1-benzoxazin-4-one (pH 7.5, 37°C) [Uejima 1993]; 0.0007 mM for N-galloyl-4-alkyliden-beta-lactam [Dell'Aica 2006]; 0.000036 mM for insulapeptolide D (in 50 mM sodium phosphate buffer (100 mM NaCl, pH 7.8), at 25°C) [Mehner 2008]
Ki in Homo sapiens: 0.00000574 mM for 1,2,5-thiadiazolidin-3-one 1,1-dioxide [Huang 2008]; 0.000021 mM for MCoTI-II K10V (pH not specified in the publication, temperature not specified in the publication) [Thongyoo 2009]; 0.000032 mM for MCoTI-II K10A (pH not specified in the publication, temperature not specified in the publication) [Thongyoo 2009]; 0.0075 mM for MCoTI-II K10F (pH not specified in the publication, temperature not specified in the publication) [Thongyoo 2009]; detailed inhibition kinetics of 4-oxo-beta-lactams, overview [Mulchande 2010]; variants of human secretory trypsin inhibitor are constructed with the aim of producing inhibitors specific for human leukocyte elastase. Models of the human pancreatic secretory trypsin inhibitor/human leukocytic elastase and human pancreatic secretory trypsin inhibitor/chymotrypsin complexes are generated by computer aided protein design and used to plan better human leukocyte elastase inhibitors [Collins 1990]; 0.01634 mM for (E)-3-(3-(3,7-dimethylocta-2,6-dienyl)-2,4-dihydroxyphenyl)-3,5,7-trihydroxy-chroman-4-one (at pH 8.0, temperature not specified in the publication) [Tan 2016]
IC50 in Homo sapiens: 0.0000181 mM for semisynthetic glucan sulfates (with pullulan as basic polysaccharide: PulS1, PulS2, PulS3 (IC50: 0.0000181 mM), PulS4, PulS5, PulS6 and PulS7, with glucuronoxylan as basic polysaccharide: PPS, and with phycarine as basic polysaccharide: PS3) [Becker 2003]; 0.0337 mM for ursolic acid (IC50: 0.0337 mM) [Becker 2003]; 0.000016 mM for 4-(4-bromophenylsulfonylcarbamoyl)benzoyl-L-valyl-L-proline 1 (RS)-(1-trifluoroacetyl-2-methylpropyl)amide (ICI 200,355, reversible, tight, and potent inhibitor, prevents the ongoing destruction of insoluble elastin by elastase, IC50: 16 nM, 4fold excess of inhibitor over enzyme causes 83% inhibition) [Sommerhoff 1991]; 0.001-0.002 mM for N-galloyl-4-alkyliden-beta-lactam [Dell'Aica 2006]; 0.000085 mM for insulapeptolide D (in 50 mM sodium phosphate buffer (100 mM NaCl, pH 7.8), at 25°C) [Mehner 2008]; 0.00009 mM for insulapeptolide C (in 50 mM sodium phosphate buffer (100 mM NaCl, pH 7.8), at 25°C) [Mehner 2008]; 0.0001 mM for insulapeptolide B (in 50 mM sodium phosphate buffer (100 mM NaCl, pH 7.8), at 25°C) [Mehner 2008]; 0.00014 mM for insulapeptolide A (in 50 mM sodium phosphate buffer (100 mM NaCl, pH 7.8), at 25°C) [Mehner 2008]; 0.0016 mM for insulapeptolide F (in 50 mM sodium phosphate buffer (100 mM NaCl, pH 7.8), at 25°C) [Mehner 2008]; 0.0027 mM for insulapeptolide H (in 50 mM sodium phosphate buffer (100 mM NaCl, pH 7.8), at 25°C) [Mehner 2008]; 0.0032 mM for insulapeptolide E (in 50 mM sodium phosphate buffer (100 mM NaCl, pH 7.8), at 25°C) [Mehner 2008]; 0.0035 mM for insulapeptolide G (in 50 mM sodium phosphate buffer (100 mM NaCl, pH 7.8), at 25°C) [Mehner 2008]; 0.000015 mM for 5-tert-butyl-7-methoxy-2-[2-(4-methylpiperazin-1-yl)pyridin-3-yl]-4H-3,1-benzoxazin-4-one (pH 7.4, 22°C) [Shreder 2009]; 0.000016 mM for 5-ethyl-7-methoxy-2-[2-[4-(2-methoxyethyl)piperazin-1-yl]pyridin-3-yl]-4H-3,1-benzoxazin-4-one (pH 7.4, 22°C) [Shreder 2009]; 0.000016 mM for 5-ethyl-2-[2-[4-(2-hydroxyethyl)piperazin-1-yl]pyridin-3-yl]-7-methoxy-4H-3,1-benzoxazin-4-one (pH 7.4, 22°C) [Shreder 2009]; 0.000019 mM for (3S)-1-[3-(5-ethyl-7-methoxy-4-oxo-4H-3,1-benzoxazin-2-yl)pyridin-2-yl]piperidine-3-carboxylic acid (pH 7.4, 22°C) [Shreder 2009]; 0.00002 mM for 5-ethyl-7-methoxy-2-[2-(4-methylpiperazin-1-yl)pyridin-3-yl]-4H-3,1-benzoxazin-4-one (pH 7.4, 22°C) [Shreder 2009]; 0.000021 mM for 5-ethyl-7-methoxy-2-[2-[4-(2-methylpropyl)piperazin-1-yl]pyridin-3-yl]-4H-3,1-benzoxazin-4-one (pH 7.4, 22°C) [Shreder 2009]
IC50 in Homo sapiens: 0.000021 mM for 2-(2-[4-[2-(dimethylamino)ethyl]piperazin-1-yl]pyridin-3-yl)-5-ethyl-7-methoxy-4H-3,1-benzoxazin-4-one (pH 7.4, 22°C) [Shreder 2009]; 0.000022 mM for 5-ethyl-7-methoxy-2-(2-[4-[2-(morpholin-4-yl)ethyl]piperazin-1-yl]pyridin-3-yl)-4H-3,1-benzoxazin-4-one (pH 7.4, 22°C) [Shreder 2009]; 0.000023 mM for 4-[3-(5-ethyl-7-methoxy-4-oxo-4H-3,1-benzoxazin-2-yl)pyridin-2-yl]piperazine-1-carboxylic acid (pH 7.4, 22°C) [Shreder 2009]; 0.000024 mM for 3-[4-[3-(5-ethyl-7-methoxy-4-oxo-4H-3,1-benzoxazin-2-yl)pyridin-2-yl]piperazin-1-yl]propanenitrile (pH 7.4, 22°C) [Shreder 2009]; 0.000025 mM for (3R)-1-[3-(5-ethyl-7-methoxy-4-oxo-4H-3,1-benzoxazin-2-yl)pyridin-2-yl]piperidine-3-carboxylic acid (pH 7.4, 22°C) [Shreder 2009]; 0.000027 mM for 2-[2-(4-butylpiperazin-1-yl)pyridin-3-yl]-5-ethyl-7-methoxy-4H-3,1-benzoxazin-4-one (pH 7.4, 22°C) [Shreder 2009]; 0.000028 mM for 5-ethyl-7-methoxy-2-[2-[4-(1-methylpiperidin-4-yl)piperazin-1-yl]pyridin-3-yl]-4H-3,1-benzoxazin-4-one (pH 7.4, 22°C) [Shreder 2009]; 0.000028 mM for 1-[3-(5-ethyl-7-methoxy-4-oxo-4H-3,1-benzoxazin-2-yl)pyridin-2-yl]piperidine-4-carboxylic acid (pH 7.4, 22°C) [Shreder 2009]; 0.000028 mM for 2-[2-[4-(cyclopropylmethyl)piperazin-1-yl]pyridin-3-yl]-5-ethyl-7-methoxy-4H-3,1-benzoxazin-4-one (pH 7.4, 22°C) [Shreder 2009]; 0.000034 mM for 2-[2-(4-cyclopentylpiperazin-1-yl)pyridin-3-yl]-5-ethyl-7-methoxy-4H-3,1-benzoxazin-4-one (pH 7.4, 22°C) [Shreder 2009]; 0.000061 mM for 5-methyl-2-(2-phenoxypyridin-3-yl)-4H-3,1-benzoxazin-4-one (pH 7.4, 22°C) [Shreder 2009]; 0.000064 mM for 2-[2-(1H-imidazol-1-yl)pyridin-3-yl]-5-methyl-4H-3,1-benzoxazin-4-one (pH 7.4, 22°C) [Shreder 2009]; 0.000071 mM for 7-methoxy-2-[2-[4-(1-methylpiperidin-4-yl)piperazin-1-yl]pyridin-3-yl]-5-propyl-4H-3,1-benzoxazin-4-one (pH 7.4, 22°C) [Shreder 2009]; 0.000074 mM for 5-methyl-2-[2-[4-(1-methylpiperidin-4-yl)piperazin-1-yl]pyridin-3-yl]-4H-3,1-benzoxazin-4-one (pH 7.4, 22°C) [Shreder 2009]; 0.000079 mM for 1-[3-(5-methyl-4-oxo-4H-3,1-benzoxazin-2-yl)pyridin-2-yl]piperidine-4-carboxylic acid (pH 7.4, 22°C) [Shreder 2009]; 0.000085 mM for 2-(2-methoxypyridin-3-yl)-5-methyl-4H-3,1-benzoxazin-4-one (pH 7.4, 22°C) [Shreder 2009]; 0.000087 mM for 5-methyl-2-(2-methylpyridin-3-yl)-4H-3,1-benzoxazin-4-one (pH 7.4, 22°C) [Shreder 2009]; 0.00011 mM for 5-cyclopropyl-7-methoxy-2-[2-[4-(1-methylpiperidin-4-yl)piperazin-1-yl]pyridin-3-yl]-4H-3,1-benzoxazin-4-one (pH 7.4, 22°C) [Shreder 2009]; 0.00011 mM for 2-(2-[[2-(dimethylamino)ethyl](methyl)amino]pyridin-3-yl)-5-methyl-4H-3,1-benzoxazin-4-one (pH 7.4, 22°C) [Shreder 2009]
IC50 in Homo sapiens: 0.00012 mM for 5-cyclopropyl-7-methoxy-2-[2-(4-methylpiperazin-1-yl)pyridin-3-yl]-4H-3,1-benzoxazin-4-one (pH 7.4, 22°C) [Shreder 2009]; 0.00014 mM for 7-methoxy-2-[2-[4-(1-methylpiperidin-4-yl)piperazin-1-yl]pyridin-3-yl]-5-(propan-2-yl)-4H-3,1-benzoxazin-4-one (pH 7.4, 22°C) [Shreder 2009]; 0.00014 mM for 1-[3-(5-cyclopropyl-7-methoxy-4-oxo-4H-3,1-benzoxazin-2-yl)pyridin-2-yl]piperidine-4-carboxylic acid (pH 7.4, 22°C) [Shreder 2009]; 0.00015 mM for 5-cyclobutyl-7-methoxy-2-[2-(4-methylpiperazin-1-yl)pyridin-3-yl]-4H-3,1-benzoxazin-4-one (pH 7.4, 22°C) [Shreder 2009]; 0.00016 mM for 5-chloro-2-(2-phenoxypyridin-3-yl)-4H-3,1-benzoxazin-4-one (pH 7.4, 22°C) [Shreder 2009]; 0.00017 mM for 5-methyl-2-(2-phenoxyphenyl)-4H-3,1-benzoxazin-4-one (pH 7.4, 22°C) [Shreder 2009]; 0.00018 mM for 1-[3-(7-methoxy-4-oxo-5-propyl-4H-3,1-benzoxazin-2-yl)pyridin-2-yl]piperidine-4-carboxylic acid (pH 7.4, 22°C) [Shreder 2009]; 0.00021 mM for 7-methoxy-2-[2-(4-methylpiperazin-1-yl)pyridin-3-yl]-5-(propan-2-yl)-4H-3,1-benzoxazin-4-one (pH 7.4, 22°C) [Shreder 2009]; 0.00025 mM for 7-methoxy-2-[2-(4-methylpiperazin-1-yl)pyridin-3-yl]-5-propyl-4H-3,1-benzoxazin-4-one (pH 7.4, 22°C) [Shreder 2009]; 0.00033 mM for 1-[3-[7-methoxy-4-oxo-5-(propan-2-yl)-4H-3,1-benzoxazin-2-yl]pyridin-2-yl]piperidine-4-carboxylic acid (pH 7.4, 22°C) [Shreder 2009]; 0.00039 mM for 5-methoxy-2-(2-phenoxypyridin-3-yl)-4H-3,1-benzoxazin-4-one (pH 7.4, 22°C) [Shreder 2009]; 0.00071 mM for 5-methyl-2-(6-methylpyridin-3-yl)-4H-3,1-benzoxazin-4-one (pH 7.4, 22°C) [Shreder 2009]; 0.00085 mM for 5-cyclobutyl-7-methoxy-2-[2-[4-(1-methylpiperidin-4-yl)piperazin-1-yl]pyridin-3-yl]-4H-3,1-benzoxazin-4-one (pH 7.4, 22°C) [Shreder 2009]; 0.0009 mM for 5-methyl-2-(pyridin-3-yl)-4H-3,1-benzoxazin-4-one (pH 7.4, 22°C) [Shreder 2009]; 0.00093 mM for 5-methyl-2-[2-(4-methylpiperazin-1-yl)pyridin-3-yl]-4H-3,1-benzoxazin-4-one (pH 7.4, 22°C) [Shreder 2009]; 0.0013 mM for 1-[3-(5-cyclobutyl-7-methoxy-4-oxo-4H-3,1-benzoxazin-2-yl)pyridin-2-yl]piperidine-4-carboxylic acid (pH 7.4, 22°C) [Shreder 2009]; 0.0026 mM for 7-(dimethylamino)-5-ethyl-2-[2-[4-(1-methylpiperidin-4-yl)piperazin-1-yl]pyridin-3-yl]-4H-3,1-benzoxazin-4-one (pH 7.4, 22°C) [Shreder 2009]; 0.0053 mM for 7-(dimethylamino)-5-ethyl-2-[2-(4-methylpiperazin-1-yl)pyridin-3-yl]-4H-3,1-benzoxazin-4-one (pH 7.4, 22°C) [Shreder 2009]; 0.006 mM for 5-methyl-2-(2-[[2-(morpholin-4-yl)ethyl]amino]pyridin-3-yl)-4H-3,1-benzoxazin-4-one (pH 7.4, 22°C) [Shreder 2009]
IC50 in Homo sapiens: 0.0081 mM for 2-(2-[[2-(dimethylamino)ethyl]amino]pyridin-3-yl)-5-methyl-4H-3,1-benzoxazin-4-one (pH 7.4, 22°C) [Shreder 2009]; 0.0093 mM for 2-(2-phenoxypyridin-3-yl)-4H-3,1-benzoxazin-4-one (pH 7.4, 22°C) [Shreder 2009]; 0.04055 mM for 5-ethyl-2-[2-(4-methylpiperazin-1-yl)pyridin-3-yl]-4H-3,1-benzoxazin-4-one (pH 7.4, 22°C) [Shreder 2009]; 0.04067 mM for 5-ethyl-2-[2-[4-(1-methylpiperidin-4-yl)piperazin-1-yl]pyridin-3-yl]-4H-3,1-benzoxazin-4-one (pH 7.4, 22°C) [Shreder 2009]; 0.0407 mM for 1-[3-(5-ethyl-4-oxo-4H-3,1-benzoxazin-2-yl)pyridin-2-yl]piperidine-4-carboxylic acid (pH 7.4, 22°C) [Shreder 2009]; 0.0128 mM for (-)-epigallocatechin-3-gallate (pH 7.5, 37°C) [Xu 2010]; 0.018 mM for (E)-6-O-p-methoxycinnamoyl scandoside methyl ester (pH 7.5, 37°C) [Xu 2010]; 0.1 mM for (Z)-6-O-p-methoxycinnamoyl scandoside methyl ester (pH 7.5, 37°C, above) [Xu 2010]; 0.1 mM for (E)-6-O-p-feruloyl scandoside methyl ester (pH 7.5, 37°C, above) [Xu 2010]; 0.1 mM for (E)-6-O-p-coumaroyl scandoside methyl ester (pH 7.5, 37°C, above) [Xu 2010]; 0.1 mM for (Z)-6-O-p-coumaroyl scandoside methyl ester (pH 7.5, 37°C, above) [Xu 2010]; 0.00121 mM for 5-chloro-2-(2-fluorophenyl)-4H-benzo[d][1,3]oxazin-4-one (pH 7.4, 25°C) [Hsieh 2010]; 0.00138 mM for 7-chloro-2-(2-fluorophenyl)-4H-benzo[d][1,3]oxazin-4-one (pH 7.4, 25°C) [Hsieh 2010]; 0.002 mM for 7-chloro-2-(2-bromophenyl)-4H-benzo[d][1,3]oxazin-4-one (pH 7.4, 25°C) [Hsieh 2010]; 0.00268 mM for 7-chloro-2-(2-chlorophenyl)-4H-benzo[d][1,3]oxazin-4-one (pH 7.4, 25°C) [Hsieh 2010]; 0.00648 mM for 5-chloro-2-(2-methoxyphenyl)-4H-benzo[d][1,3]oxazin-4-one (pH 7.4, 25°C) [Hsieh 2010]; 0.0234 mM for 5-chloro-2-(2-chlorophenyl)-4H-benzo[d][1,3]oxazin-4-one (pH 7.4, 25°C) [Hsieh 2010]; 0.0178 mM for clitocybin D (pH 7.5, 37°C) [Kim 2009]; 0.000089 mM for 1-benzoyl-1H-indazole-3-carboxylic acid methyl ester (in 200 mM Tris-HCl, pH 7.5, at 25°C) [Crocetti 2011]; 0.00013 mM for 1-(3-methylbenzoyl)-1H-indazole-3-carboxylic acid methyl ester (in 200 mM Tris-HCl, pH 7.5, at 25°C) [Crocetti 2011]; 0.00018 mM for 1-butyryl-1H-indazole-3-carboxylic acid ethyl ester (in 200 mM Tris-HCl, pH 7.5, at 25°C) [Crocetti 2011]; 0.00024 mM for propan-2-yl 1-(phenylcarbonyl)-1H-indazole-3-carboxylate (in 200 mM Tris-HCl, pH 7.5, at 25°C) [Crocetti 2011]; 0.00026 mM for 2,2,2-trifluoroethyl 1-(phenylcarbonyl)-1H-indazole-3-carboxylate (in 200 mM Tris-HCl, pH 7.5, at 25°C) [Crocetti 2011]; 0.00031 mM for 1-(thiophene-3-carbonyl)-1H-indazole-3-carboxylic acid methyl ester (in 200 mM Tris-HCl, pH 7.5, at 25°C) [Crocetti 2011]
IC50 in Homo sapiens: 0.00034 mM for 2,2,2-trifluoroethyl 1-[(3-aminophenyl)carbonyl]-1H-indazole-3-carboxylate (in 200 mM Tris-HCl, pH 7.5, at 25°C) [Crocetti 2011]; 0.0004 mM for ethyl 1-(phenylcarbonyl)-1H-indazole-3-carboxylate (in 200 mM Tris-HCl, pH 7.5, at 25°C) [Crocetti 2011]; 0.0004 mM for propyl 1-(phenylcarbonyl)-1H-indazole-3-carboxylate (in 200 mM Tris-HCl, pH 7.5, at 25°C) [Crocetti 2011]; 0.0004 mM for 1-propionyl-1H-indazole-3-carboxylic acid ethyl ester (in 200 mM Tris-HCl, pH 7.5, at 25°C) [Crocetti 2011]; 0.00041 mM for ethyl 1-[(3-methylphenyl)carbonyl]-1H-indazole-3-carboxylate (in 200 mM Tris-HCl, pH 7.5, at 25°C) [Crocetti 2011]; 0.00042 mM for 1-benzoyl-1H-indazole-3-carboxylic acid phenylamide (in 200 mM Tris-HCl, pH 7.5, at 25°C) [Crocetti 2011]; 0.00046 mM for 2,2,2-trifluoroethyl 1-[(3-methylphenyl)carbonyl]-1H-indazole-3-carboxylate (in 200 mM Tris-HCl, pH 7.5, at 25°C) [Crocetti 2011]; 0.00048 mM for 1-cyclopentanecarbonyl-1H-indazole-3-carboxylic acid ethyl ester (in 200 mM Tris-HCl, pH 7.5, at 25°C) [Crocetti 2011]; 0.00051 mM for propan-2-yl 1-[(3-aminophenyl)carbonyl]-1H-indazole-3-carboxylate (in 200 mM Tris-HCl, pH 7.5, at 25°C) [Crocetti 2011]; 0.00051 mM for 2,2,2-trifluoroethyl 1-(thiophen-3-ylcarbonyl)-1H-indazole-3-carboxylate (in 200 mM Tris-HCl, pH 7.5, at 25°C) [Crocetti 2011]; 0.00055 mM for 1-(3-methoxybenzoyl)-1H-indazole-3-carboxylic acid methyl ester (in 200 mM Tris-HCl, pH 7.5, at 25°C) [Crocetti 2011]; 0.00065 mM for propan-2-yl 1-[(3-methylphenyl)carbonyl]-1H-indazole-3-carboxylate (in 200 mM Tris-HCl, pH 7.5, at 25°C) [Crocetti 2011]; 0.00069 mM for propan-2-yl 1-(thiophen-3-ylcarbonyl)-1H-indazole-3-carboxylate (in 200 mM Tris-HCl, pH 7.5, at 25°C) [Crocetti 2011]; 0.0007 mM for propyl 1-[(3-aminophenyl)carbonyl]-1H-indazole-3-carboxylate (in 200 mM Tris-HCl, pH 7.5, at 25°C) [Crocetti 2011]; 0.00076 mM for propan-2-yl 1-[(3-methoxyphenyl)carbonyl]-1H-indazole-3-carboxylate (in 200 mM Tris-HCl, pH 7.5, at 25°C) [Crocetti 2011]; 0.00078 mM for propyl 1-[(3-methylphenyl)carbonyl]-1H-indazole-3-carboxylate (in 200 mM Tris-HCl, pH 7.5, at 25°C) [Crocetti 2011]; 0.0008 mM for 1-(3-methoxybenzoyl)-1H-indazole-3-carboxylic acid ethyl ester (in 200 mM Tris-HCl, pH 7.5, at 25°C) [Crocetti 2011]; 0.00089 mM for 2,2,2-trifluoroethyl 1-[(3-methoxyphenyl)carbonyl]-1H-indazole-3-carboxylate (in 200 mM Tris-HCl, pH 7.5, at 25°C) [Crocetti 2011]; 0.00093 mM for 1-(thiophene-3-carbonyl)-1H-indazole-3-carboxylic acid ethyl ester (in 200 mM Tris-HCl, pH 7.5, at 25°C) [Crocetti 2011]
IC50 in Homo sapiens: 0.0016 mM for 1-(3-aminobenzoyl)-1H-indazole-3-carboxylic acid ethyl ester (in 200 mM Tris-HCl, pH 7.5, at 25°C) [Crocetti 2011]; 0.0017 mM for ethyl 1-[(3-chlorophenyl)carbonyl]-1H-indazole-3-carboxylate (in 200 mM Tris-HCl, pH 7.5, at 25°C) [Crocetti 2011]; 0.0017 mM for ethyl 1-[(3-fluorophenyl)carbonyl]-1H-indazole-3-carboxylate (in 200 mM Tris-HCl, pH 7.5, at 25°C) [Crocetti 2011]; 0.0018 mM for 1-(3-methoxybenzoyl)-1H-indazole-3-carboxylic acid phenylamide (in 200 mM Tris-HCl, pH 7.5, at 25°C) [Crocetti 2011]; 0.0019 mM for 1-(3-methoxybenzoyl)-1H-indazole-3-carboxylic acid propyl ester (in 200 mM Tris-HCl, pH 7.5, at 25°C) [Crocetti 2011]; 0.0019 mM for 1-(thiophene-3-carbonyl)-1H-indazole-3-carboxylic acid propyl ester (in 200 mM Tris-HCl, pH 7.5, at 25°C) [Crocetti 2011]; 0.0031 mM for 1-(thiophene-3-carbonyl)-1H-indazole-3-carboxylic acid phenylamide (in 200 mM Tris-HCl, pH 7.5, at 25°C) [Crocetti 2011]; 0.0031 mM for 1-(3-aminobenzoyl)-1H-indazole-3-carboxylic acid phenylamide (in 200 mM Tris-HCl, pH 7.5, at 25°C) [Crocetti 2011]; 0.0039 mM for 1-[(3-chlorophenyl)carbonyl]-N-phenyl-1H-indazole-3-carboxamide (in 200 mM Tris-HCl, pH 7.5, at 25°C) [Crocetti 2011]; 0.0048 mM for ethyl 1-acetyl-1H-indazole-3-carboxylate (in 200 mM Tris-HCl, pH 7.5, at 25°C) [Crocetti 2011]; 0.0057 mM for ethyl 1-[(4-fluorophenyl)carbonyl]-1H-indazole-3-carboxylate (in 200 mM Tris-HCl, pH 7.5, at 25°C) [Crocetti 2011]; 0.0059 mM for 1-[(3-fluorophenyl)carbonyl]-N-phenyl-1H-indazole-3-carboxamide (in 200 mM Tris-HCl, pH 7.5, at 25°C) [Crocetti 2011]; 0.0061 mM for 1-[(4-chlorophenyl)carbonyl]-N-phenyl-1H-indazole-3-carboxamide (in 200 mM Tris-HCl, pH 7.5, at 25°C) [Crocetti 2011]; 0.0081 mM for 1-[(4-fluorophenyl)carbonyl]-N-phenyl-1H-indazole-3-carboxamide (in 200 mM Tris-HCl, pH 7.5, at 25°C) [Crocetti 2011]; 0.0093 mM for 1-[(3-methylphenyl)carbonyl]-N-phenyl-1H-indazole-3-carboxamide (in 200 mM Tris-HCl, pH 7.5, at 25°C) [Crocetti 2011]; 0.01 mM for 1H-indazol-1-yl(3-methylphenyl)methanone (in 200 mM Tris-HCl, pH 7.5, at 25°C) [Crocetti 2011]; 0.011 mM for 1-[(3-nitrophenyl)carbonyl]-N-phenyl-1H-indazole-3-carboxamide (in 200 mM Tris-HCl, pH 7.5, at 25°C) [Crocetti 2011]; 0.019 mM for ethyl 1-[(4-chlorophenyl)carbonyl]-1H-indazole-3-carboxylate (in 200 mM Tris-HCl, pH 7.5, at 25°C) [Crocetti 2011]; 0.022 mM for (3-methylindazol-1-yl)-m-tolyl-methanone (in 200 mM Tris-HCl, pH 7.5, at 25°C) [Crocetti 2011]; 0.028 mM for ethyl 1-(1,3-benzodioxol-5-ylcarbonyl)-1H-indazole-3-carboxylate (in 200 mM Tris-HCl, pH 7.5, at 25°C) [Crocetti 2011]
IC50 in Homo sapiens: 0.029 mM for 1-[(4-methylphenyl)carbonyl]-N-phenyl-1H-indazole-3-carboxamide (in 200 mM Tris-HCl, pH 7.5, at 25°C) [Crocetti 2011]; 0.034 mM for 1-(2-methylbenzoyl)-1H-indazole-3-carboxylic acid phenylamide (in 200 mM Tris-HCl, pH 7.5, at 25°C) [Crocetti 2011]; 0.036 mM for ethyl 1-[(4-methylphenyl)carbonyl]-1H-indazole-3-carboxylate (in 200 mM Tris-HCl, pH 7.5, at 25°C) [Crocetti 2011]; 0.038 mM for 1-[(4-cyanophenyl)carbonyl]-N-phenyl-1H-indazole-3-carboxamide (in 200 mM Tris-HCl, pH 7.5, at 25°C) [Crocetti 2011]; 0.038 mM for 1-(4-cyanobenzoyl)-1H-indazole-3-carboxylic acid ethyl ester (in 200 mM Tris-HCl, pH 7.5, at 25°C) [Crocetti 2011]; 0.052 mM for ethyl 1-[(2-methylphenyl)carbonyl]-1H-indazole-3-carboxylate (in 200 mM Tris-HCl, pH 7.5, at 25°C) [Crocetti 2011]; 0.0146 mM for 3beta,5alpha-dihydroxy-6beta-methoxyergosta-7,22-diene (pH 7.5, 37°C) [Lee 2012]; 0.0205 mM for 14alpha-hydroxy-ergosta-4,7,9(11),22-tetraen-3,6-dione (pH 7.5, 37°C) [Lee 2012]; 0.0282 mM for 5alpha,6alpha-epoxy-ergosta-8(14),22-diene-3beta,7alpha-diol (pH 7.5, 37°C) [Lee 2012]; 0.0352 mM for 5alpha,6alpha,8alpha,9alpha-diepoxy-ergost-22-en-3beta,7alpha-diol (pH 7.5, 37°C) [Lee 2012]; 0.0552 mM for ergosta-4,7,22-trien-3,6-dione (pH 7.5, 37°C) [Lee 2012]; 0.0645 mM for ergosterol (pH 7.5, 37°C) [Lee 2012]; 0.0751 mM for 5alpha,6alpha-epoxy-ergosta-8(9),22-dien-7-one-3beta-ol (pH 7.5, 37°C) [Lee 2012]; 0.0775 mM for ergosta-7,22-dien-3beta,5alpha,6beta,9alpha-tetraol (pH 7.5, 37°C) [Lee 2012]; 0.1 mM for (3beta,5alpha,8alpha,22E)-ergosta-6,22-diene-3-ol-5,8-peroxide (IC50 above 0.1 mM, pH 7.5, 37°C) [Lee 2012]; 0.1 mM for (3beta,5alpha,8alpha,22E)-ergosta-6,22-diene-3-ol-5,8-peroxide 3-O-beta-D-glucoside (IC50 above 0.1 mM, pH 7.5, 37°C) [Lee 2012]; 0.1 mM for (22E,24R)-ergosta-7,22-dien-2alpha,3alpha,9alpha-triol (IC50 above 0.1 mM, pH 7.5, 37°C) [Lee 2012]; 0.1 mM for 3beta-hydroxy-ergosta-7,22-dien-6-one (IC50 above 0.1 mM, pH 7.5, 37°C) [Lee 2012]; 0.1 mM for 3beta,5alpha-dihydroxy-ergosta-7,22-dien-6-one (IC50 above 0.1 mM, pH 7.5, 37°C) [Lee 2012]; 0.1 mM for 3beta,5alpha,9alpha-trihydroxy-ergosta-7,22-dien-6-one (IC50 above 0.1 mM, pH 7.5, 37°C) [Lee 2012]; 0.1 mM for ergosta-7,22-dien-2beta,3alpha,9alpha-triol (IC50 above 0.1 mM, pH 7.5, 37°C) [Lee 2012]; 0.00377 mM for nigranoic acid (pH and temperature not specified in the publication) [Huang 2015]; 0.00551 mM for ursolic acid (pH and temperature not specified in the publication) [Feng 2013]; 0.0085 mM for (E)-3-(3-(3,7-dimethylocta-2,6-dienyl)-2,4-dihydroxyphenyl)-3,5,7-trihydroxy-chroman-4-one (at pH 8.0, temperature not specified in the publication) [Tan 2016]
IC50 in Homo sapiens: 0.0179 mM for (2R, 3R)-6-methyl-3'-geranyl-2,3-trans-5,7,4'-trihydroxyflavonol (at pH 8.0, temperature not specified in the publication) [Tan 2016]; 0.02168 mM for oleanolic acid (at pH 8.0, temperature not specified in the publication) [Tan 2016]; 0.0308 mM for 3'-geranyl-5,7,2',4'-tetrahydroxyisoflavanone (at pH 8.0, temperature not specified in the publication) [Tan 2016]; 0.0003-0.00194 mM for quercetin 3-O-galactoside (pH and temperature not specified in the publication) [Jakimiuk 2021]; 0.00045-0.00133 mM for robustaflavone (pH and temperature not specified in the publication) [Jakimiuk 2021]; 0.00049 mM for ugonin Q (pH and temperature not specified in the publication) [Jakimiuk 2021]; 0.00075-0.00127 mM for amentoflavone (pH and temperature not specified in the publication) [Jakimiuk 2021]; 0.00098 mM for 2-(3,4-dihydroxy-2-[(2,6,6-trimethylcyclohex-2-enyl)-methyl]phenyl)-3,5,7-trihydroxy-4H-chromen-4-one (pH and temperature not specified in the publication) [Jakimiuk 2021]; 0.0012 mM for ugonin T (pH and temperature not specified in the publication) [Jakimiuk 2021]; 0.0013 mM for 6,8-diprenylorobol (pH and temperature not specified in the publication) [Jakimiuk 2021]; 0.0014-0.0015 mM for isoquercitrin (pH and temperature not specified in the publication) [Jakimiuk 2021]; 0.0015-0.3312 mM for quercetin (pH and temperature not specified in the publication) [Jakimiuk 2021]; 0.0016 mM for ugonin M (pH and temperature not specified in the publication) [Jakimiuk 2021]; 0.0019 mM for ugonin S (pH and temperature not specified in the publication) [Jakimiuk 2021]; 0.0022-0.025 mM for baicalein (pH and temperature not specified in the publication) [Jakimiuk 2021]; 0.00244-0.0067 mM for chrysin (pH and temperature not specified in the publication) [Jakimiuk 2021]; 0.0025 mM for 4''a,5'',6'',7'',8'',8''a-hexahydro-5,3',4'-trihydroxy-5'',5'',8''a-trimethyl-4H-chromeno[2'',3'':7,8]flavone (pH and temperature not specified in the publication) [Jakimiuk 2021]; 0.0031 mM for auriculasin (pH and temperature not specified in the publication) [Jakimiuk 2021]; 0.0034 mM for ugonin O (pH and temperature not specified in the publication) [Jakimiuk 2021]; 0.0038 mM for ugonin L (pH and temperature not specified in the publication) [Jakimiuk 2021]; 0.00391 mM for 7-hydroxy-6-methoxy-2-(2-phenylethyl)chromone (pH and temperature not specified in the publication) [Jakimiuk 2021]; 0.004-0.0211 mM for myricetin (pH and temperature not specified in the publication) [Jakimiuk 2021]
IC50 in Homo sapiens: 0.00413 mM for luteolin 4'-methylether (pH and temperature not specified in the publication) [Jakimiuk 2021]; 0.00426 mM for velutin (pH and temperature not specified in the publication) [Jakimiuk 2021]; 0.00429 mM for daidzein (pH and temperature not specified in the publication) [Jakimiuk 2021]; 0.00434 mM for apigenin 6-C-glucoside (pH and temperature not specified in the publication) [Jakimiuk 2021]; 0.0045-0.0116 mM for morin (pH and temperature not specified in the publication) [Jakimiuk 2021]; 0.00456 mM for ugonin R (pH and temperature not specified in the publication) [Jakimiuk 2021]; 0.0053 mM for flemichin D (pH and temperature not specified in the publication) [Jakimiuk 2021]; 0.006 mM for 8-gamma,gamma-dimethylallylwighteone (pH and temperature not specified in the publication) [Jakimiuk 2021]; 0.0069 mM for quercetin 3,3'-dimethylether (pH and temperature not specified in the publication) [Jakimiuk 2021]; 0.00691-0.3 mM for luteolin (pH and temperature not specified in the publication) [Jakimiuk 2021]; 0.00809 mM for cupressuflavone (pH and temperature not specified in the publication) [Jakimiuk 2021]; 0.0083 mM for flemiphilippinin A (pH and temperature not specified in the publication) [Jakimiuk 2021]; 0.0084 mM for (E)-3-(3-(3,7-dimethylocta-2,6-dienyl)-2,4-dihydroxyphenyl)-3,5,7-trihydroxy-chroman-4-one (pH and temperature not specified in the publication) [Jakimiuk 2021]; 0.00852 mM for morin 3-O-alpha-rhamnoside (pH and temperature not specified in the publication) [Jakimiuk 2021]; 0.00923 mM for 5-hydroxy-7,3',4'-trimethoxyflavone (pH and temperature not specified in the publication) [Jakimiuk 2021]; 0.0098 mM for quercetin 3-O-rutinoside (pH and temperature not specified in the publication) [Jakimiuk 2021]; 0.01 mM for orobol 7,3'-di-O-methyl ether (above, pH and temperature not specified in the publication) [Jakimiuk 2021]; 0.01 mM for vitexicarpin (above, pH and temperature not specified in the publication) [Jakimiuk 2021]; 0.01 mM for ugonin K (above, pH and temperature not specified in the publication) [Jakimiuk 2021]; 0.01 mM for 2-(3,4-dihydroxyphenyl)-6-((2,2-dimethyl-6-methylenecyclohexyl)-methyl)-5,7-dihydroxy-chroman-4-one (above, pH and temperature not specified in the publication) [Jakimiuk 2021]; 0.01 mM for 4''a,5'',6'',7'',8'',8''a-hexahydro-5,3',4'-trihydroxy-5'',5'',8''a-trimethyl-4H-chromeno[2'',3'':7,6]flavone (above, pH and temperature not specified in the publication) [Jakimiuk 2021]; 0.01048 mM for 6,7-dimethoxy-2-(2-phenylethyl)chromone (pH and temperature not specified in the publication) [Jakimiuk 2021]
IC50 in Homo sapiens: 0.0111 mM for quercitrin (pH and temperature not specified in the publication) [Jakimiuk 2021]; 0.012 mM for flemingsin (pH and temperature not specified in the publication) [Jakimiuk 2021]; 0.01262 mM for vigvexin B (pH and temperature not specified in the publication) [Jakimiuk 2021]; 0.0128 mM for 4'-O-geranyltricin (pH and temperature not specified in the publication) [Jakimiuk 2021]; 0.0133 mM for lupinifolin (pH and temperature not specified in the publication) [Jakimiuk 2021]; 0.01335-0.0461 mM for apigenin (pH and temperature not specified in the publication) [Jakimiuk 2021]; 0.01372 mM for luteolin 4'-O-beta-D-glucoside (pH and temperature not specified in the publication) [Jakimiuk 2021]; 0.016 mM for fisetin (pH and temperature not specified in the publication) [Jakimiuk 2021]; 0.01643 mM for diosmetin 7-O-rutinoside (pH and temperature not specified in the publication) [Jakimiuk 2021]; 0.01727 mM for vigvexin A (pH and temperature not specified in the publication) [Jakimiuk 2021]; 0.01734 mM for 3'-O-geranylpolloin (pH and temperature not specified in the publication) [Jakimiuk 2021]; 0.01769 mM for tricin (pH and temperature not specified in the publication) [Jakimiuk 2021]; 0.0179 mM for (2R,3R)-6-methyl-3'-geranyl-2,3-trans-5,7,4'-trihydroxy-flavonol (pH and temperature not specified in the publication) [Jakimiuk 2021]; 0.0183 mM for quercetin 7-O-methylether (pH and temperature not specified in the publication) [Jakimiuk 2021]; 0.019 mM for quercetin 3-methylether (pH and temperature not specified in the publication) [Jakimiuk 2021]; 0.01906 mM for mesuaferrone B (pH and temperature not specified in the publication) [Jakimiuk 2021]; 0.0192-0.1423 mM for kaempferol 3-O-alpha-glucoside (pH and temperature not specified in the publication) [Jakimiuk 2021]; 0.01937 mM for 5,7,4'-trihydroxy-3'-methoxy isoflavone (pH and temperature not specified in the publication) [Jakimiuk 2021]; 0.01954 mM for rhusflavanone (pH and temperature not specified in the publication) [Jakimiuk 2021]; 0.0224 mM for 5,7,3'-trihydroxy-2'-(3-methylbut-2-enyl)-4',5'-(3,3-dimethylpyrano)isoflavone (pH and temperature not specified in the publication) [Jakimiuk 2021]; 0.026 mM for osajin (pH and temperature not specified in the publication) [Jakimiuk 2021]; 0.0293 mM for 6,8-diprenylkaempferol (pH and temperature not specified in the publication) [Jakimiuk 2021]; 0.0308 mM for 3'-geranyl-5,7,2',4'-tetrahydroxyisoflavanone (pH and temperature not specified in the publication) [Jakimiuk 2021]

References:
[Becker 2003] Becker, M.; Franz, G.; Alban, S. Inhibition of PMN-elastase activity by semisynthetic glucan sulfates (2003), Thromb. Haemost., 89, 915-925.
[Veale 1997] Veale, C.A.; Bernstein, P.R.; Bohnert, C.M.; Brown, F.J.; Bryant, C.; Damewood, J.R., Jr.; Earley, R.; Feeney, S.W.; Edwards, P.D.; Gomes, B.; Hulsizer, J.M.; Kosmider, B.J.; Krell, R.D.; Moore, G.; Salcedo, T.W.; Shaw, A.; Silberstein, D.S.; Steelman, G.B.; Stein, M.; Strimpler, A.; Thomas, R.M.; Vacek, E.P.; Williams, J.C.; Wolanin, D.J.; Woolson, S. Orally active trifluoromethyl ketone inhibitors of human leukocyte elastase (1997), J. Med. Chem., 40, 3173-3181.
[Wei 1988] Wei, A.Z.; Mayr, I.; Bode, W. The refined 2.3 A crystal structure of human leukocyte elastase in a complex with a valine chloromethyl ketone inhibitor (1988), FEBS Lett., 234, 367-373.
[Okada 1990] Okada, Y.; Tsuboi, S.; Tsuda, Y.; Nagamatsu, Y.; Yamamoto, J. Synthesis of a trihexacontapeptide corresponding to the sequence 8-70 of eglin c and studies on the relationship between the structure and the inhibitory activity against human leukocyte elastase, cathepsin G and alpha-chymotrypsin (1990), FEBS Lett., 272, 113-116.
[Baici 1990b] Baici, A.; Pelloso, R.; Horler, D. The kinetic mechanism of inhibition of human leukocyte elastase by MR889, a new cyclic thiolic compound (1990), Biochem. Pharmacol., 39, 919-924.
[Ying 1993] Ying, Q.L.; Simon, S.R. Kinetics of the inhibition of human leukocyte elastase by elafin, a 6-kilodalton elastase-specific inhibitor from human skin (1993), Biochemistry, 32, 1866-1874.
[Heinz 1989] Heinz, D.W.; Liersch, M.; Grutter, M.G. Crystallization of human leukocyte elastase with its inhibitor Pro44-eglin c (1989), J. Mol. Biol., 207, 641-642.
[Nakao 1987] Nakao, A.; Partis, R.A.; Jung, G.P.; Mueller, R.A. SC-39026, a specific human neutrophil elastase inhibitor (1987), Biochem. Biophys. Res. Commun., 147, 666-674.
[Sissi 2006] Sissi, C.; Lucatello, L.; Naggi, A.; Torri, G.; Palumbo, M. Interactions of low-molecular-weight semi-synthetic sulfated heparins with human leukocyte elastase and human Cathepsin G (2006), Biochem. Pharmacol., 71, 287-293.
[Zani 2004] Zani, M.L.; Nobar, S.M.; Lacour, S.A.; Lemoine, S.; Boudier, C.; Bieth, J.G.; Moreau, T. Kinetics of the inhibition of neutrophil proteinases by recombinant elafin and pre-elafin (trappin-2) expressed in Pichia pastoris (2004), Eur. J. Biochem., 271, 2370-2378.
[Sommerhoff 1991] Sommerhoff, C.P.; Krell, R.D.; Williams, J.L.; Gomes, B.C.; Strimpler, A.M.; Nadel, J.A. Inhibition of human neutrophil elastase by ICI 200,355 (1991), Eur. J. Pharmacol., 193, 153-158.
[Uejima 1993] Uejima, Y.; Kokubo, M.; Oshida, J.; Kawabata, H.; Kato, Y.; Fujii, K. 5-Methyl-4H-3,1-benzoxazin-4-one derivatives: specific inhibitors of human leukocyte elastase (1993), J. Pharmacol. Exp. Ther., 265, 516-523.
[Dell'Aica 2006] Dell'Aica, I.; Sartor, L.; Galletti, P.; Giacomini, D.; Quintavalla, A.; Calabrese, F.; Giacometti, C.; Brunetta, E.; Piazza, F.; Agostini, C.; Garbisa, S. Inhibition of leukocyte elastase, polymorphonuclear chemoinvasion, and inflammation-triggered pulmonary fibrosis by a 4-alkyliden-beta-lactam with a galloyl moiety (2006), J. Pharmacol. Exp. Ther., 316, 539-546.
[Mehner 2008] Mehner, C.; Mueller, D.; Kehraus, S.; Hautmann, S.; Guetschow, M.; Koenig, G.M. New peptolides from the cyanobacterium Nostoc insulare as selective and potent inhibitors of human leukocyte elastase (2008), ChemBioChem, 9, 2692-2703.
[Huang 2008] Huang, W.; Yamamoto, Y.; Li, Y.; Dou, D.; Alliston, K.R.; Hanzlik, R.P.; Williams, T.D.; Groutas, W.C. X-ray snapshot of the mechanism of inactivation of human neutrophil elastase by 1,2,5-thiadiazolidin-3-one 1,1-dioxide derivatives (2008), J. Med. Chem., 51, 2003-2008.
[Shreder 2009] Shreder, K.R.; Cajica, J.; Du, L.; Fraser, A.; Hu, Y.; Kohno, Y.; Lin, E.C.; Liu, S.J.; Okerberg, E.; Pham, L.; Wu, J.; Kozarich, J.W. Synthesis and optimization of 2-pyridin-3-yl-benzo[d][1,3]oxazin-4-one based inhibitors of human neutrophil elastase (2009), Bioorg. Med. Chem. Lett., 19, 4743-4746.
[Xu 2010] Xu, G.H.; Kim, Y.H.; Chi, S.W.; Choo, S.J.; Ryoo, I.J.; Ahn, J.S.; Yoo, I.D. Evaluation of human neutrophil elastase inhibitory effect of iridoid glycosides from Hedyotis diffusa (2010), Bioorg. Med. Chem. Lett., 20, 513-515.
[Hsieh 2010] Hsieh, P.W.; Yu, H.P.; Chang, Y.J.; Hwang, T.L. Synthesis and evaluation of benzoxazinone derivatives on activity of human neutrophil elastase and on hemorrhagic shock-induced lung injury in rats (2010), Eur. J. Med. Chem., 45, 3111-3115.
[Thongyoo 2009] Thongyoo, P.; Bonomelli, C.; Leatherbarrow, R.J.; Tate, E.W. Potent inhibitors of beta-tryptase and human leukocyte elastase based on the MCoTI-II scaffold (2009), J. Med. Chem., 52, 6197-6200.
[Mulchande 2010] Mulchande, J.; Oliveira, R.; Carrasco, M.; Gouveia, L.; Guedes, R.C.; Iley, J.; Moreira, R. 4-Oxo-beta-lactams (azetidine-2,4-diones) are potent and selective inhibitors of human leukocyte elastase (2010), J. Med. Chem., 53, 241-253.
[Kim 2009] Kim, Y.H.; Ryoo, I.J.; Choo, S.J.; Xu, G.H.; Lee, S.; Seok, S.J.; Bae, K.; Yoo, I.D. Clitocybin D, a novel human neutrophil elastase inhibitor from the culture broth of Clitocybe aurantiaca (2009), J. Microbiol. Biotechnol., 19, 1139-1141.
[Crocetti 2011] Crocetti, L.; Giovannoni, M.P.; Schepetkin, I.A.; Quinn, M.T.; Khlebnikov, A.I.; Cilibrizzi, A.; Piaz, V.D.; Graziano, A.; Vergelli, C. Design, synthesis and evaluation of N-benzoylindazole derivatives and analogues as inhibitors of human neutrophil elastase (2011), Bioorg. Med. Chem., 19, 4460-4472.
[Collins 1990] Collins, J.; Szardenings, M.; Maywald, F.; Bl๖cker, H.; Frank, R.; Hecht, H.J.; Vasel, B.; Schomburg, D.; Fink, E.; Fritz, H. Human leukocyte elastase inhibitors: designed variants of human pancreatic secretory trypsin inhibitor (hPSTI) (1990), Biol. Chem. Hoppe-Seyler, 371, 29-36.
[Lee 2012] Lee, I.; Bae, K.; Kuk Yoo, J.; Ryoo, I.; Kim, B.; Seog Ahn, J.; Yoo, I. Inhibition of human neutrophil elastase by ergosterol derivatives from the mycelium of Phellinus linteus (2012), J. Antibiot., 65, 437-440.
[Huang 2015] Huang, G.; Feng, L.; Liu, B.; He, Y.; Li, Y.; Chen, Y. Synthesis and biological evaluation of nigranoic acid esters as novel human neutrophil elastase inhibitors (2015), Nat. Prod. Res., 29, 1650-1656.
[Feng 2013] Feng, L.; Liu, X.; Zhu, W.; Guo, F.; Wu, Y.; Wang, R.; Chen, K.; Huang, C.; Li, Y. Inhibition of human neutrophil elastase by pentacyclic triterpenes (2013), PLoS ONE, 8, e82794.
[Tan 2016] Tan, X.F.; Kim, D.W.; Song, Y.H.; Kim, J.Y.; Yuk, H.J.; Wang, Y.; Curtis-Long, M.J.; Park, K.H. Human neutrophil elastase inhibitory potential of flavonoids from Campylotropis hirtella and their kinetics (2016), J. Enzyme Inhib. Med. Chem., 31, 16-22 .
[Jakimiuk 2021] Jakimiuk, K.; Gesek, J.; Atanasov, A.G.; Tomczyk, M. Flavonoids as inhibitors of human neutrophil elastase (2021), J. Enzyme Inhib. Med. Chem., 36, 1016-1028.